An enzyme

[Reaction]
- [pyruvate kinase] phosphate + H2O = [pyruvate kinase] + phosphate

[Reactions in KEGG]
- [Pyruvate kinase] phosphate + H2O <=> [Pyruvate kinase] + Orthophosphate (R03993)

[Substrates]
- [pyruvate kinase] phosphate; H2O

[Products]
- [pyruvate kinase]; phosphate

Name of this enzyme: [pyruvate kinase]-phosphatase
EC 3.1.3.49
Class: Hydrolases > Acting on ester bonds > Phosphoric-monoester hydrolases
Systematic name: [ATP:pyruvate 2-O-phosphotransferase]-phosphate phosphohydrolase
Also called: pyruvate kinase phosphatase

[Comment]
- Simultaneously dephosphorylates and activates EC 2.7.1.40 pyruvate kinase, that has been inactivated by protein kinase.

[History]
- EC 3.1.3.49 created 1984

[References]
- Jett MF et al. Pyruvate kinase phosphatase. FEBS Lett 132:183-6 (1981) PMID:6271587
